ent-cassa-12,15-dien-2beta-ol (cpd32623) in ModelSEED biochemistry

formula C20H32O, charge 0, mass 288.472; SMILES C=CC1=CC[C@@H]2[C@H](CC[C@@H]3C(C)(C)C[C@H](O)C[C@@]23C)[C@@H]1C; InChIKey XABYPRBWQNEUHH-IIPJSQIGSA-N

Synonyms: (2alpha,5beta,8alpha,9beta,10alpha,14beta)-13-ethenyl-14-methylpodocarp-12-en-2-ol

MetaCyc CPD-16719; ChEBI 138967

Formed in:
- O2 + ent-Cassa-12,15-diene + Reduced flavin <=> H2O + H+ + Flavin + ent-cassa-12,15-dien-2beta-ol (rxn44622)
- O2 + ent-Cassa-12,15-diene + reduced [NADPH--hemoprotein reductase] <=> H2O + H+ + ent-cassa-12,15-dien-2beta-ol + oxidized [NADPH--hemoprotein reductase] (rxn53906)
Consumed in:
- O2 + Reduced flavin + ent-cassa-12,15-dien-2beta-ol <=> 2 H2O + H+ + Flavin + ent-cassa-12,15-dien-2-one (rxn40995)
- O2 + Reduced flavin + ent-cassa-12,15-dien-2beta-ol <=> H2O + H+ + Flavin + 2alpha-hydroxy-ent-cassadiene (rxn41614)
- O2 + ent-cassa-12,15-dien-2beta-ol + reduced [NADPH--hemoprotein reductase] <=> 2 H2O + H+ + ent-cassa-12,15-dien-2-one + oxidized [NADPH--hemoprotein reductase] (rxn53907)
- O2 + ent-cassa-12,15-dien-2beta-ol + reduced [NADPH--hemoprotein reductase] <=> H2O + H+ + 2alpha-hydroxy-ent-cassadiene + oxidized [NADPH--hemoprotein reductase] (rxn53909)